MNXR160416: Formation of 1-Docosahexenoylglycerophosphocholine (Delta 4, 7, 10, 13, 16, 19), Sn1-Lpc (22:6) by Phospholipase A2

Reaction: phosphatidylcholine(1+) (MNXM726687) + H2O (WATER) = R total 2 position (MNXM739609) + 1-Docosahexenoylglycerophosphocholine (Delta 4, 7, 10, 13, 16, 19), Sn1-Lpc (22:6) (MNXM744818)
Not balanced or not checked.
Compounds:
- phosphatidylcholine(1+) (MNXM726687; chebi:49183), C10H19NO8P*2, charge 1, SMILES [*]C(=O)OCC(COP(=O)(O)OCC[N+](C)(C)C)OC([*])=O
- H2O (WATER; mnx:WATER), H2O, charge 0, SMILES [H]O[H]
- R total 2 position (MNXM739609; biggM:Rtotal2), CO2*, charge -1, SMILES [*]C(=O)[O-]
- 1-Docosahexenoylglycerophosphocholine (Delta 4, 7, 10, 13, 16, 19), Sn1-Lpc (22:6) (MNXM744818; biggM:pcholn226_hs), C30H51NO7P, charge 1, SMILES CC/C=C/C/C=C/C/C=C/C/C=C/C/C=C/C/C=C\CCC(=O)OC[C@@H](O)COP(=O)(O)OCC[N+](C)(C)C

The same reaction in each source database:
- BiGG PCHOLN226_HSPLA2 (Formation of 1-Docosahexenoylglycerophosphocholine (Delta 4, 7, 10, 13, 16, 19), Sn1-Lpc (22:6) by Phospholipase A2): H+ + R total 2 position + 1-Docosahexenoylglycerophosphocholine (Delta 4, 7, 10, 13, 16, 19), Sn1-Lpc (22:6) = H2O H2O + Phosphatidylcholine (homo sapiens)
